Relations of Homo sapiens LINC02567 in Comparative Toxicogenomics Database, through Pathway Commons

LINC02567 is affected by aflatoxin B1 [PMID 30157460].